Organism: Mus musculus

Ligands in cell-cell communication lists:
Efna1 (Ephrin-A1): listed by Baccin 2020, Cain 2020, CellChatDB v2, CellTalkDB, ConnectomeDB2025, Ding 2016, LIANA mouse consensus, NicheNet v1, OmniPath ligrecextra, Skelly 2018; EPHA signalling; cell-cell contact; stimulation; secreted ligand; curators' verdict: correct; PMID 15114347, 9330863, 11114742, 10366629, 12775584, 22568954, 19836338, 24003208, 16189514, 23331499, 8755474, 9576626
Efna2 (Ephrin-A2): listed by Baccin 2020, Cain 2020, CellChatDB v2, CellTalkDB, ConnectomeDB2025, Ding 2016, LIANA mouse consensus, NicheNet v1, OmniPath ligrecextra, Skelly 2018; EPHA signalling; cell-cell contact; stimulation; membrane ligand; curators' verdict: correct; PMID 15114347, 11114742, 22568954, 19836338, 24003208, 9330863
Efna3 (Ephrin-A3): listed by Baccin 2020, Cain 2020, CellChatDB v2, CellTalkDB, ConnectomeDB2025, Ding 2016, LIANA mouse consensus, NicheNet v1, OmniPath ligrecextra, Skelly 2018; EPHA signalling; cell-cell contact; stimulation; membrane ligand; curators' verdict: not expressed; PMID 15114347, 11114742, 19734893, 12496762, 22568954, 24003208, 9330863
Efna4 (Ephrin-A4): listed by Baccin 2020, Cain 2020, CellChatDB v2, CellTalkDB, ConnectomeDB2025, Ding 2016, LIANA mouse consensus, NicheNet v1, OmniPath ligrecextra, Skelly 2018; EPHA signalling; cell-cell contact; stimulation; membrane ligand; curators' verdict: not expressed; PMID 15114347, 11114742, 10366629, 22568954, 24003208, 19836338, 23331499, 9267020, 33961781
Efna5 (Ephrin-A5): listed by Baccin 2020, Cain 2020, CellChatDB v2, CellTalkDB, ConnectomeDB2025, Ding 2016, LIANA mouse consensus, NicheNet v1, OmniPath ligrecextra, Skelly 2018; EPHA signalling; cell-cell contact; stimulation; membrane ligand; curators' verdict: correct; PMID 15114347, 11114742, 22568954, 23385583, 23959867, 19836338, 8755474, 33961781, 9330863, 24003208, 23812375, 18988627, 9576626, 23331499
Efnb1 (Ephrin-B1): listed by Baccin 2020, Cain 2020, CellChatDB v2, CellTalkDB, ConnectomeDB2025, Ding 2016, LIANA mouse consensus, NicheNet v1, OmniPath ligrecextra, Skelly 2018; EPHB signalling; cell-cell contact; membrane ligand; curators' verdict: correct; PMID 15114347, 12115675, 22568954, 24003208, 28589441, 9330863
Efnb2 (Ephrin-B2): listed by Baccin 2020, Cain 2020, CellChatDB v2, CellTalkDB, ConnectomeDB2025, Ding 2016, LIANA mouse consensus, NicheNet v1, OmniPath ligrecextra, Skelly 2018; EPHB signalling; cell-cell contact; stimulation; membrane ligand; curators' verdict: correct; PMID 15114347, 22243746, 12761826, 26552760, 22568954, 19836338, 9330863, 24003208, 19875447
Efnb3 (Ephrin-B3): listed by Baccin 2020, Cain 2020, CellChatDB v2, CellTalkDB, ConnectomeDB2025, Ding 2016, LIANA mouse consensus, NicheNet v1, OmniPath ligrecextra, Skelly 2018; EPHB signalling; cell-cell contact; stimulation; membrane ligand; curators' verdict: correct; PMID 15114347, 12094214, 12383247, 12649481, 22568954, 33961781, 9330863, 24003208, 23812375, 9484836
Fgfr3 (Fibroblast growth factor receptor 3): listed by LIANA mouse consensus
Fgfr4 (Fibroblast growth factor receptor 4): listed by LIANA mouse consensus

Receptor: Epha4
Protein name: Ephrin type-A receptor 4